Type: protein
Organism: Homo sapiens

Targets:
1. [this protein] up-regulates the activity of S (Spike glycoprotein, Severe acute respiratory syndrome coronavirus 2) by cleavage. PMID 32142651
2. [this protein] up-regulates the activity of S (Spike glycoprotein, Severe acute respiratory syndrome-related coronavirus) by cleavage. PMID 16081529
3. [this protein] destabilizes BGLAP by cleavage at Arg94, Gly58. PMID 9076588

Regulator: CTSL
Identifier: P07711
Protein name: Procathepsin L